Pathway: LPS core biosynthesis
Organism: Bordetella pertussis (strain Tohama I / ATCC BAA-589 / NCTC 13251)

Class: Bacterial outer membrane biogenesis

Member: ADP-L-glycero-D-manno-heptose-6-epimerase, gene hldD (BP0955), UniProt Q7VZF5, EC 5.1.3.20
  ADP-D-glycero-beta-D-manno-heptose = ADP-L-glycero-beta-D-manno-heptose [RHEA:17577]
  Cofactors: NADP(+)
  Function: Catalyzes the interconversion between ADP-D-glycero-beta-D-manno-heptose and ADP-L-glycero-beta-D-manno-heptose via an epimerization at carbon 6 of the heptose.
